A KEGG ortholog group

Reactions catalysed:
UDP-glucose + 1,2-Diacyl-sn-glycerol <=> UDP + 3-D-Glucosyl-1,2-diacylglycerol (R02689)

Pathways:
Glycerolipid metabolism (map00561)
Metabolic pathways (map01100)

Functional classification:
KEGG Orthology (KO) > Brite Hierarchies > Protein families: metabolism > Glycosyltransferases
Enzymes > 2. Transferases > 2.4  Glycosyltransferases > 2.4.1  Hexosyltransferases > 2.4.1.336  monoglucosyldiacylglycerol synthase
Glycosyltransferases > Glycolipid biosynthesis > Glycoglycerolipid

The ortholog described above: 1,2-diacylglycerol 3-beta-glucosyltransferase
KEGG ortholog K19003
Symbol: mgdA
EC: 2.4.1.336

Genes in model organisms:
Synechocystis sp. PCC 6803: sll1377

Cross-references:
COG: COG1215
CAZy: GT2

References:
Awai K et al. Comparative genomic analysis revealed a gene for monoglucosyldiacylglycerol synthase, an enzyme for photosynthetic membrane lipid synthesis in cyanobacteria. Plant Physiol 141:1120-7 (2006) doi:10.1104/pp.106.082859
